Caption: Diagram showing the pathways and key enzymatic reactions of de novo and salvage pathway synthesis of tetrahydrobiopterin (BH4). BH2, 7,8-dihydrobiopterin.
Paper: Deficient BH4 production via de novo and salvage pathways regulates NO responses to cytokines in adult cardiac myocytes. Irina A. Ionova, et al. Am J Physiol Heart Circ Physiol. 2008 Nov;295(5):H2178-H2187. PMC2614582, Fig. 1
Pathway figure: Diagram showing the pathways and key enzymatic reactions of de novo and salvage pathway synthesis of tetrahydrobiopterin (BH4)
